Penicillin and cephalosporin biosynthesis

ModelSEED model template for archaea, version 6. Each reaction is followed by the functional roles that bring it into a model.

H2O + Cephalosporin C <=> Acetate + H+ + Deacetylcephalosporin C (rxn02196; conditional)
Carbamoylphosphate + Deacetylcephalosporin C => Phosphate + O-Carbamoyl-deacetylcephalosporin C (rxn03545; conditional)
O2 + 2-Oxoglutarate + O-Carbamoyl-deacetylcephalosporin C => CO2 + Succinate + 7a-Hydroxy-o-carbamoyl-deacetylcephalosporin C (rxn03614; gapfilling)
S-Adenosyl-L-methionine + 7a-Hydroxy-o-carbamoyl-deacetylcephalosporin C <=> S-Adenosyl-homocysteine + H+ + Cephamycin C (rxn03615; gapfilling)
2-Oxoglutarate + Cephalosporin C <=> D-Glutamate + 7-(5-Carboxyl-5-oxopentanyl)aminocephalosporinate (rxn02197; conditional)
H2O2 + 7-(5-Carboxyl-5-oxopentanyl)aminocephalosporinate => H2O + CO2 + 7-Glutarylaminocephalosporanate (rxn05111; gapfilling)
H2O + 7-Glutarylaminocephalosporanate <=> H+ + Glutarate + 7-ACA (rxn05112; conditional)
CoA + Cephalosporin C <=> Acetyl-CoA + Deacetylcephalosporin C (rxn02198; conditional)
H2O + O2 + Cephalosporin C => NH3 + H2O2 + 7-(5-Carboxyl-5-oxopentanyl)aminocephalosporinate (rxn05110; conditional)
Isopenicillin N <=> Penicillin N (rxn02896; conditional)
O2 + 2-Oxoglutarate + Penicillin N => H2O + CO2 + Succinate + DAOC (rxn03613; conditional)
O2 + 2-Oxoglutarate + DAOC => CO2 + Succinate + Deacetylcephalosporin C (rxn03544; conditional)
H2O + 3 ATP + L-Cysteine + L-Valine + L-2-Aminoadipate => 3 PPi + 3 AMP + 6 H+ + ACV (rxn03326; conditional)
O2 + ACV => 2 H2O + Isopenicillin N (rxn03327; conditional)
H2O + Isopenicillin N + Acyl-CoA => CoA + 2 H+ + L-2-Aminoadipate + Penam (rxn07098; conditional)
H2O + Penam <=> H+ + Penicilloic acid (rxn07099; conditional)